Ptprn (MGI:MGI:102765)
GO-CAM causal activity model. Organism: Mus musculus.

Annotated activities:
- Ptprn has not protein tyrosine phosphatase activity [PMID 8878556]